Organism: Homo sapiens
Source: CORUM
Cell line: HEK293T cells
Purification: coimmunoprecipitation
Reference: PMID 24668814

Subunits (2):
- ZFYVE27 (zinc finger FYVE-type containing 27): Protrudin
- VAPA (VAMP associated protein A): Vesicle-associated membrane protein-associated protein A

Complex: VAPA -ZFYVE27 complex
Protrudin is an integral membrane protein that regulates polarized vesicular trafficking in neurons. It possesses a hairpin domain and interacts with HSP-related proteins including myelin proteolipid protein 1 (SPG2), atlastin-1 (SPG3A), REEP1 (SPG31), REEP5 (similar to REEP1), Kif5A (SPG10), Kif5B, Kif5C, andreticulon 1, 3, and 4 (similar to reticulon 2, SPG12). Membrane topology analysis indicated that one of three hydrophobic segments of protrudin forms a hydrophobic hairpin domain similar to those of other SPG proteins. Protrudin was found to localize predominantly to the tubular endoplasmic reticulum (ER), and forced expression of protrudin promoted the formation and stabilization of the tubular ER network. Protrudin facilitates the interaction of Kif5 with Rab11, VAP family proteins, Surf4, and reticulon proteins, suggesting that it serves as an adaptor protein and that the protrudin-Kif5 complex contributes to the transport of these proteins in neurons.
Synonyms: Protrudin-VAP33 comple; SPG33-VAPA complex
Functions: endoplasmic reticulum; vesicle-mediated transport; endoplasmic reticulum tubular network formation; endoplasmic reticulum tubular network maintenance
Disease: The protrudin gene (ZFYVE27) is mutated in a subset of individuals with hereditary spastic paraplegia (HSP), and protrudin is therefore also referred to as spastic paraplegia 33 (SPG33). It is suggested that protrudin contributes to the regulation of ER morphology and function, and that its deregulation by mutation is a causative defect in HSP.
